PIK3AP1 (phosphoinositide-3-kinase adaptor protein 1)
Signalling relations curated in SPIKE. Organism: Homo sapiens.

- Upstream: BTK activates (+) PIK3AP1 by phosphorylation [Okada 2000, PMID 11163197]
- Upstream: SYK activates (+) PIK3AP1 by phosphorylation [Okada 2000, PMID 11163197]
- Upstream: ABL1 regulates (effect not stated) PIK3AP1 by phosphorylation [Colicelli 2010, PMID 20841568] [ 0, PMID 15893754]
- Interacts with: TP53BP2 (IP) [PMID 16713569]